One subsystem of OptFlux repository model iTO977, a genome-scale metabolic model of Saccharomyces cerevisiae S288C: 11 reactions and 6 genes.

1. trans-aconitate 3-methyltransferase
   E-3-carboxyl-2-pentenedioate 5-methyl ester_C7H8O6 + S-adenosyl-L-homocysteine_C14H20N6O5S → trans-Aconitate_C6H6O6 + S-adenosyl-L-methionine_C15H22N6O5S  (cytoplasm)
   Genes: TMT1

2. hydrogen peroxide reductase (thioredoxin), mitochondrial
   Hydrogen peroxide_H2O2 + Reduced thioredoxin → Oxidized thioredoxin  (mitochondrion)
   Genes: PRX1 and TRX3

3. Model-specific reaction, used to group lipid formation for biomass production (nitrogen limited)
   0.000302 phosphatidylserine_C8H12NO10PR2 + 8.3e-05 phosphatidylethanolamines_C7H12NO8PR2 + 7.5e-05 inositol-mannose-P-inositol-P-P-ceramide + 0.001656 1-phosphatidyl-1D-myo-inositols_C11H17O13PR2 + 9e-06 inositol-mannose-P-inositol-P-D-ceramide + 0.003618 triglycerides_C6H5O6R3 + 1.5e-05 zymosterol_C27H44O + 0.00166 phosphatidylcholines_C10H19NO8PR2 + 4.6e-05 4,4-dimethylzymosterol_C29H48O + 6.8e-05 fecosterol_C28H46O + 0.000723 acyl acids + 6.2e-05 episterol_C28H46O + 0.000167 ergosta-5,7,22,24(28)-tetraen-3beta-ol_C28H42O + 0.005155 ergosterol_C28H44O + 0.004632 ergosterol ester_C29H43O2R + 7.4e-05 lanosterol_C30H50O → lipids  (cytoplasm) Closed in the default model.

4. Biomass production, nitrogen limited
   0.004 dTMP_C10H15N2O8P + 0.231 L-glutamine_C5H10N2O3 + 0.963 1,3-beta-D-glucan + 0.231 L-glutamate_C5H9NO4 + 0.044 L-cysteine_C3H7NO2S + 0.04 GMP_C10H14N5O8P + 0.04 AMP_C10H14N5O7P + 0.039 CMP_C9H14N3O8P + 0.204 L-lysine_C6H14N2O2 + 0.044 L-methionine_C5H11NO2S + 0.118 L-proline_C5H9NO2 + 0.092 L-phenylalanine_C9H11NO2 + 0.994 mannan_C6H10O5 + 0.004 dAMP_C10H14N5O6P + 0.153 L-aspartate_C4H7NO4 + 0.153 L-asparagine_C4H8N2O3 + 0.098 L-arginine_C6H14N4O2 + 0.02 sulfate_H2O4S + 0.252 L-alanine_C3H7NO2 + 0.085 alpha,alpha-trehalose_C12H22O11 + 0.16 L-threonine_C4H9NO3 + 0.052 UMP_C9H13N2O9P + 0.028 L-tryptophan_C11H12N2O2 + 0.071 L-histidine_C6H9N3O2 + 0.225 L-serine_C3H7NO3 + lipids + 0.003 dCMP_C9H14N3O7P + 0.667 glycogen_C24H42O21 + 0.142 L-isoleucine_C6H13NO2 + 0.278 glycine_C2H5NO2 + 59.276 ATP_C10H16N5O13P3 + 0.207 L-leucine_C6H13NO2 + 0.068 L-tyrosine_C9H11NO3 + 0.18657 L-valine_C5H11NO2 + 0.003 dGMP_C10H14N5O7P → biomass + 59.305 phosphate_H3O4P + 59.276 ADP_C10H15N5O10P2  (cytoplasm)

5. Model-specific reaction, used to affect ATP levels by converting ADT to ATP
   phosphate_H3O4P + ADP_C10H15N5O10P2 → ATP_C10H16N5O13P3  (cytoplasm) Closed in the default model.

6. Biomass production, carbon limited
   0.003587 dTMP_C10H15N2O8P + 0.268 L-glutamine_C5H10N2O3 + 1.1358 1,3-beta-D-glucan + 0.268 L-glutamate_C5H9NO4 + 0.04288 L-cysteine_C3H7NO2S + 0.051 GMP_C10H14N5O8P + 0.051 AMP_C10H14N5O7P + 0.05 CMP_C9H14N3O8P + 0.23942 L-lysine_C6H14N2O2 + 0.050027 L-methionine_C5H11NO2S + 0.12864 L-proline_C5H9NO2 + 0.11435 L-phenylalanine_C9H11NO2 + 0.82099 mannan_C6H10O5 + 0.003587 dAMP_C10H14N5O6P + 0.17152 L-aspartate_C4H7NO4 + 0.17152 L-asparagine_C4H8N2O3 + 0.13579 L-arginine_C6H14N4O2 + 0.02 sulfate_H2O4S + 0.35734 L-alanine_C3H7NO2 + 0.023371 alpha,alpha-trehalose_C12H22O11 + 0.19653 L-threonine_C4H9NO3 + 0.067 UMP_C9H13N2O9P + 0.028 L-tryptophan_C11H12N2O2 + 0.075041 L-histidine_C6H9N3O2 + 0.25371 L-serine_C3H7NO3 + lipids + 0.002432 dCMP_C9H14N3O7P + 0.51852 glycogen_C24H42O21 + 0.17152 L-isoleucine_C6H13NO2 + 0.32518 glycine_C2H5NO2 + 59.276 ATP_C10H16N5O13P3 + 0.25014 L-leucine_C6H13NO2 + 0.096481 L-tyrosine_C9H11NO3 + 0.25728 L-valine_C5H11NO2 + 0.002432 dGMP_C10H14N5O7P → biomass + 59.305 phosphate_H3O4P + 59.276 ADP_C10H15N5O10P2  (cytoplasm)

7. Model-specific reaction, used to group lipid formation for biomass production (carbon limited)
   0.000373 phosphatidylserine_C8H12NO10PR2 + 0.000697 phosphatidylethanolamines_C7H12NO8PR2 + 0.000351 inositol-mannose-P-inositol-P-P-ceramide + 0.001531 1-phosphatidyl-1D-myo-inositols_C11H17O13PR2 + 6.6e-05 inositol-mannose-P-inositol-P-D-ceramide + 0.000781 triglycerides_C6H5O6R3 + 1.5e-05 zymosterol_C27H44O + 0.002884 phosphatidylcholines_C10H19NO8PR2 + 5.6e-05 4,4-dimethylzymosterol_C29H48O + 0.000114 fecosterol_C28H46O + 0.000206 acyl acids + 9.6e-05 episterol_C28H46O + 0.000125 ergosta-5,7,22,24(28)-tetraen-3beta-ol_C28H42O + 0.005603 ergosterol_C28H44O + 0.000812 ergosterol ester_C29H43O2R + 3.2e-05 lanosterol_C30H50O → lipids  (cytoplasm)

8. Model-specific reaction, used to affect NADPH levels by converting NADP+ to NADPH
   NADP(+)_C21H28N7O17P3 → NADPH_C21H30N7O17P3  (cytoplasm) Closed in the default model.

9. Model-specific reaction, used to affect NADH levels by converting NAD+ to NADH
   NAD(+)_C21H27N7O14P2 → NADH_C21H29N7O14P2  (cytoplasm) Closed in the default model.

10. ADP-ribose 2,3-cyclic phosphodiesterase
   2',3'-Cyclic AMP_C10H12N5O6P ⇌ Adenosine 2'-phosphate_C10H14N5O7P  (cytoplasm)
   Genes: CPD1

11. 2-deoxyglucose-6-phosphatase
   2-Deoxy-D-glucose 6-phosphate_C6H13O8P → phosphate_H3O4P + 2-Deoxy-D-glucose_C6H12O5  (cytoplasm)
   Genes: DOG2 or DOG1

Subsystem: Other